Relations of Homo sapiens TP53I3 in Comparative Toxicogenomics Database, through Pathway Commons
Gene-to-gene relations here were derived automatically, often by joining two papers through a shared chemical. They need not mean that one gene acts on the other.

TP53I3 has its expression controlled by ESR2 [PMID 20404318, 20884965]; FGF2 [PMID 37664457]; NOG [PMID 27188386]; TGFB1 [PMID 30165855]; TP53 [PMID 11684014, 11919562, 14729977, 15016801, 17719542, 17982676 and 2 more].
TP53I3 is affected by (-)-demecolcine [PMID 23649840]; 14-Deoxy-11,12-didehydroandrographolide [PMID 22101062]; 17beta-estradiol [PMID 20404318, 30165855]; 2,3,7,8-tetrachlorodibenzodioxine [PMID 20106945, 21632981, 33387578]; 4,4'-sulfonyldiphenol [PMID 34186270]; 5-aza-2'-deoxycytidine [PMID 18608210]; 5-fluorouracil [PMID 14665630, 15205334, 16557594, 16709241, 17982676]; BKM120 [PMID 36139627]; Nutlin-3 [PMID 16439677, 16439685]; Resveratrol [PMID 20878097]; Vincristine [PMID 23649840]; acrylamide [PMID 32763439]; aflatoxin B1 [PMID 20106945, 21632981, 21641981, 22100608, 27153756]; all-trans-retinoic acid [PMID 16012519]; amifostine [PMID 14555708]; amsacrine [PMID 17374387]; antimycin A [PMID 33512557]; apigenin [PMID 19397994]; aristolochic acid A [PMID 33212167]; atrazine [PMID 22378314]; benzo[a]pyrene [PMID 20106945, 21632981, 22316170, 26238291, 30453624, 32234424]; benzo[a]pyrene diol epoxide I [PMID 20382639, 26238291]; bicalutamide [PMID 15638997]; bis(2-ethylhexyl) phthalate [PMID 31163220]; bisphenol A [PMID 34186270].
TP53I3 is affected by cadmium dichloride [PMID 24527689, 25596134]; calcitriol [PMID 12798352]; camptothecin [PMID 17374387]; carbamazepine [PMID 25979313]; chloroacetaldehyde [PMID 25596134]; chrysin [PMID 18331776, 19397994]; cidofovir anhydrous [PMID 25596134]; cisplatin [PMID 19561079, 21532991, 25450742, 25596134, 27392435, 27594783 and 1 more]; clodronic acid [PMID 25596134]; cobalt dichloride [PMID 19320972, 19376846]; copper(II) sulfate [PMID 19549813]; cyclosporin A [PMID 25596134, 27989131]; daunorubicin [PMID 17374387]; dioxygen [PMID 25596134]; dorsomorphin [PMID 27188386]; doxorubicin [PMID 15205334, 25529476, 29385562, 29803840]; estrogen [PMID 18204794]; ethyl methanesulfonate [PMID 23649840]; etoposide [PMID 17374387]; fenofibrate [PMID 25596134]; folic acid [PMID 24657277]; formaldehyde [PMID 23649840, 28937961]; genistein [PMID 20884965]; ifosfamide [PMID 25596134]; ivermectin [PMID 32959892].
TP53I3 is affected by kaempferol [PMID 18331776, 19397994]; lead(0) [PMID 28903495]; lucanthone [PMID 21148553]; luteolin [PMID 18331776, 19397994]; malathion [PMID 18204794]; methotrexate [PMID 21678067, 24657277]; methyl methanesulfonate [PMID 23649840]; methylarsonous acid [PMID 20886546, 24625837]; mitomycin C [PMID 18647660]; myricetin [PMID 19397994]; nitric oxide [PMID 15126337]; paracetamol [PMID 22230336]; parathion [PMID 18204794]; phenylmercury acetate [PMID 26272509, 27188386]; picoxystrobin [PMID 33512557]; potassium chromate [PMID 22714537]; progesterone [PMID 18497975]; quercetin [PMID 18331776, 19397994, 21632981]; rotenone [PMID 33512557]; sodium arsenate [PMID 12727804]; sodium arsenite [PMID 12727804, 20886546, 22692362]; sotorasib [PMID 36139627]; taurine [PMID 16579726]; tert-butyl hydroperoxide [PMID 15336504]; testosterone [PMID 33359661].
TP53I3 is affected by trametinib [PMID 36139627]; valproic acid [PMID 25979313, 29154799].